ala-L-glu-L (cpd11586) in ModelSEED biochemistry

formula C8H13N2O5, charge -1, mass 217.0

Formed in:
- H2O [inside] + ATP [inside] + ala-L-glu-L [outside] => ADP [inside] + Phosphate [inside] + H+ [inside] + ala-L-glu-L [inside] (rxn05541, EC 3.A.1.5.-)
- H+ [outside] + ala-L-glu-L [outside] <=> H+ [inside] + ala-L-glu-L [inside] (rxn12523)
Consumed in:
- H2O + ala-L-glu-L <=> L-Glutamate + L-Alanine (rxn12640)
- ala-L-glu-L <=> ala-L-glu-D (rxn30454)